Annexin A3 (gene ANXA3, UniProt P12429, HMDBP00326, locus 4q21.21); also called 35-alpha calcimedin, Annexin III, Annexin-3, Inositol 1,2-cyclic phosphate 2-phosphohydrolase, Lipocortin III, PAP-III, Placental anticoagulant protein III

Organism: Homo sapiens
General function: Involved in calcium ion binding
Specific function: Inhibitor of phospholipase A2, also possesses anti- coagulant properties. Also cleaves the cyclic bond of inositol 1,2-cyclic phosphate to form inositol 1-phosphate
Domains: Annexin (PF00191)

Associated metabolites:
Calcium; Inositol cyclic phosphate; Glycerol; myo-Inositol 1-phosphate; Water; myo-Inositol 6-phosphate; Ethanolamine

Gene Ontology:
Function: enzyme regulator activity; calcium-dependent phospholipid binding; phospholipase inhibitor activity; lipase inhibitor activity; enzyme inhibitor activity; ion binding; calcium ion binding; lipid binding; phospholipid binding; binding; metal ion binding; cation binding

References:
PMID 14702039, PMID 15489334, PMID 12665801, PMID 10391209, PMID 2968983, PMID 1830024, PMID 8276419, PMID 2159184, PMID 2975506, PMID 2138632, PMID 8639653